ETS1-2 (SGD:S000029707)
Organism: Saccharomyces cerevisiae S288C
Type: Gene Ontology causal activity model

Annotated activities:
- ETS1-2 acts in 90S preribosome assembly [direct assay: PMID 32213618]